Ortholog: Ras homolog gene family, member V
KEGG ortholog K07866
Symbol: RHOV, WRCH2

## Functional classification
  KEGG Orthology (KO) > Brite Hierarchies > Protein families: genetic information processing > Membrane trafficking
  KEGG Orthology (KO) > Brite Hierarchies > Protein families: signaling and cellular processes > GTP-binding proteins
  Membrane trafficking > Exocytosis > Small GTPases and associated proteins > Rho GTPases
  GTP-binding proteins > Small (monomeric) G-proteins > Rho Family > Rac/Cdc42 [OT]

## Genes in model organisms
  Homo sapiens (human): RHOV
  Mus musculus (house mouse): Rhov
  Rattus norvegicus (rat): Rhov
  Danio rerio (zebrafish): rhov

## References
  Katoh M. Molecular cloning and characterization of WRCH2 on human chromosome 15q15. Int J Oncol 20:977-82 (2002) doi:10.3892/ijo.20.5.977
  Weisz Hubsman M et al. Autophosphorylation-dependent degradation of Pak1, triggered by the Rho-family GTPase, Chp. Biochem J 404:487-97 (2007) doi:10.1042/BJ20061696
